A compound

[Properties]
  Formula: C17H12O6
  Exact mass: 312.0634
  Mol weight: 312.2736

Name of this compound: Aspulvinone G
KEGG compound C02007

[Cross-references]
  CAS: 55215-40-2
  PubChem: 5103
  NIKKAJI: J12.859G
